Possible Homo sapiens genes, matched automatically to the figure's text: TGFBR2, ALK, SMAD7, VTN, SMAD2, SMAD4, CDH2, VEGFA, CTNNB1, SMAD3, SMAD5, SMAD1

Caption: The interactions of pericytes with endothelial cells. (i) The roles of TGF-β pathway. In both pericytes and endothelial cells, TGF-β binds to TGFβR2, which subsequently phosphorylates Alk5, activating Smad signaling cascades that play a vital role in cell function such as proliferation, migration, differentiation, and expression of contractile and ECM proteins. In addition, TGF-β inhibits nitric oxides and promotes cell survival. (ii) The role of Notch signaling in pericytes and endothelial cells. Notch ligands bind notch, leading to translocation of NICD and the Smad cascade, which work synergistically to promote N-cadherin expression, increasing BBB stability. (iii) In endothelial cells, VEGF A binds VEGFR, affecting cell survival, proliferation, and differentiation. Furthermore, Alk5 works synergistically with Notch signaling and Tie2 downstream signals to promote BBB stability. Pericytes directly affect this process through Ang1-Tie2 signaling. (iv) Pericytes also secrete vitronectin, which interacts with integrin αv, resulting in transcriptional activities. Adapted from Sweeney et al. ECM, extracellular matrix; VEGF, vascular endothelial growth factor; NICD, Notch intracellular domain. Color images are available online.
Paper: Engineering Brain-Specific Pericytes from Human Pluripotent Stem Cells. Richard Jeske, et al. Tissue Eng Part B Rev.  August 2020;26(4):367-382. PMC7462039, F2
Pathway figure: Engineering Brain-Specific Pericytes from Human Pluripotent Stem Cells
